Complex: SNARE complex (Snap25, Stx1a, Vamp2)
Organism: Rattus norvegicus
Source: CORUM 5.0

Subunits:
Snap25
Stx1a
Vamp2